D4-GDI Signaling Pathway (SMP0066935, PW067945)

Organism: Homo sapiens
Category: Protein Pathway / Apoptosis Signaling; Cytoskeletal Signaling; Cellular Response

Description
Perforin protein forms pores in the membrane to allow for granzyme B to enter the cell. Granzymes induce apoptosis by activating caspases. D4-GDP dissociation inhibitor (D4-GDI) is a negative regulator of ras-related Rho Family of GTPases. D4-GDI binds Rho GTPases to keep the Rho protein in a GDP-bound and inactivate state. Caspase 3 cleaves D4-GDI into two fragments of 5 kDa and 23 kDa size. The 23 kDa fragment translocates to the nucleus to activate Jun kinase, a regulator of apoptosis. Poly (ADP-ribose) polymerase-1 (PARP) is a substrate for caspase-3. Caspase-3 cleaves PARP into various fragments, this is a hallmark of apoptosis. PARP functions to detect and repair DNA damage. Cleavage of PARP by caspase prevents DNA repair, contributing to cell death. RHO GTPases become activated when released from D4-GDI upon cleavage by caspase-3. RHO GTPases mediate cytoskeleton changes leading to apoptosis and cell death. .

Proteins
Perforin-1 (PRF1, P14222); Apoptotic protease-activating factor 1 (APAF1, O14727); Caspase-8 (CASP8, Q14790); Rho GTPase-activating protein 32 (ARHGAP32, A7KAX9); Rho GDP-dissociation inhibitor 2 (ARHGDIB, P52566); Caspase-3 (CASP3, P42574); Granzyme B (GZMB, P10144); Rho GTPase-activating protein 5 (ARHGAP5, Q13017); Caspase-1 (CASP1, P29466); Caspase-9 (CASP9, P55211); Cytochrome c (CYCS, P99999); Poly [ADP-ribose] polymerase 1 (PARP1, P09874); Transcription factor AP-1 (JUN, P05412); Caspase-10 (CASP10, Q92851)

Reactions
1. Transport: Granzyme B (GZMB) [Extracellular Space] <=> Granzyme B (GZMB) [Cytoplasm]; transporter: Perforin-1 (PRF1)

Regulation
Granzyme B activates Caspase-3
Cytochrome c (CYCS) activates (+) Apoptotic protease-activating factor 1 (APAF1)
Caspase-9 (CASP9) activates (+) Caspase-3 (CASP3)
Apoptotic protease-activating factor 1 activates Caspase-9
Caspase-10 (CASP10) activates (+) Caspase-3 (CASP3)
Caspase-8 (CASP8) activates (+) Caspase-3 (CASP3)
Caspase-1 (CASP1) activates (+) Caspase-3 (CASP3)
Caspase-3 (CASP3) activates (+) D4-GDI, RHO (ARHGDIB, ARHGAP32)
Caspase-1 (CASP1) activates (+) D4-GDI, RHO (ARHGDIB, ARHGAP32)
D4-GDI activates (+) Transcription factor AP-1 (JUN)
D4-GDI, RHO (ARHGDIB, ARHGAP32) activates (+) D4-GDI
D4-GDI, RHO (ARHGDIB, ARHGAP32) activates (+) Rho GTPase-activating protein 5 (ARHGAP5)
Poly [ADP-ribose] polymerase 1 activates (+) Poly [ADP-ribose] polymerase 1
Caspase-3 (CASP3) activates (+) Poly [ADP-ribose] polymerase 1 (PARP1)

References
PMID 10805722, PMID 21176168, PMID 11973608, PMID 11989976, PMID 2953813, PMID 3258865, PMID 3261871, PMID 3419519, PMID 2592021, PMID 2480391, PMID 2849112, PMID 14702039, PMID 17974005, PMID 9267021, PMID 10441496, PMID 10364241, PMID 8663294